Purine nucleotide biosynthesis in Yersinia pestis

Class: Purine metabolism

Regulator: HTH-type transcriptional repressor PurR, gene purR (YPO2387), UniProt Q7CIS2
  Function: Is the main repressor of the genes involved in the de novo synthesis of purine nucleotides, regulating purB, purC, purEK, purF, purHD, purL, purMN and guaBA expression. PurR is allosterically activated to bind its cognate DNA by binding the purine corepressors, hypoxanthine or guanine, thereby effecting transcription repression.
